MNXR197550: trans-zeatin O-beta-D-glucosyltransferase

Reaction: UDP (MNXM1102128) + trans-zeatin-O-glucoside (MNXM1371273) + H(+) (MNXM1) = UDP-alpha-D-glucose (MNXM1364019) + trans-zeatin (MNXM1371472)
Mass and charge balanced.
Compounds:
- UDP (MNXM1102128; chebi:58223), C9H11N2O12P2, charge -3, SMILES O=C1C=CN([C@@H]2O[C@H](COP(=O)([O-])OP(=O)([O-])[O-])[C@@H](O)[C@H]2O)C(=O)N1
- trans-zeatin-O-glucoside (MNXM1371273; metacycM:CPD-4614), C16H23N5O6, charge 0, SMILES C/C(=C\CNC1=NC=NC2=C1N=CN2)CO[C@H]1O[C@H](CO)[C@@H](O)[C@H](O)[C@H]1O
- H(+) (MNXM1; mnx:PROTON), H, charge 1, SMILES [H+]
- UDP-alpha-D-glucose (MNXM1364019; chebi:58885), C15H22N2O17P2, charge -2, SMILES O=C1C=CN([C@@H]2O[C@H](COP(=O)([O-])OP(=O)([O-])O[C@H]3O[C@H](CO)[C@@H](O)[C@H](O)[C@H]3O)[C@@H](O)[C@H]2O)C(=O)N1
- trans-zeatin (MNXM1371472; chebi:16522), C10H13N5O, charge 0, SMILES C/C(=C\CNC1=NC=NC2=C1N=CN2)CO
EC numbers: 2.4.1.203 (trans-zeatin O-beta-D-glucosyltransferase)

The same reaction in each source database:
- MetaCyc RXN-4723: UDP-alpha-D-glucose + trans-zeatin => H+ + trans-zeatin-O-glucoside + UDP
